A KEGG ortholog group

[Pathways]
- Glycosaminoglycan biosynthesis - keratan sulfate (map00533)

[Functional classification]
- KEGG Orthology (KO) > Brite Hierarchies > Protein families: metabolism > Glycosyltransferases
- Glycosyltransferases > Unclassified > Sulfotransferases

The ortholog described above: carbohydrate 6-sulfotransferase 2
KEGG ortholog K04745
Symbol: CHST2
EC: 2.8.2.-

[Genes in model organisms]
- Homo sapiens (human): CHST2
- Mus musculus (house mouse): Chst2
- Rattus norvegicus (rat): Chst2
- Danio rerio (zebrafish): chst2b, chst2a

[Cross-references]
- GO: 0008146

[References]
- Sakaguchi H et al. Functional expression and genomic structure of human N-acetylglucosamine-6-O-sulfotransferase that transfers sulfate to beta-N-acetylglucosamine at the nonreducing end of an N-acetyllactosamine sequence. Biochim Biophys Acta 1523:269-76 (2000) doi:10.1016/S0304-4165(00)00136-7
